DSG2: pathway-derived functional interactions
Reactome functional interaction network. Organism: Homo sapiens.

- DSG2 is acted on by [catalysis] CASP3.
- DSG2 is acted on by [expression control] TFAP2A.
- DSG2 is functionally linked, without direction, to [same complex, shared input] FLG, PERP.
- DSG2 is functionally linked, without direction, to [same complex] DSC1, DSC2, DSC3, DSP, JUP, PKP1, PKP2, PKP3, PKP4.